TUBA1A: innate immunity interactions
Curated in InnateDB. Organism: Homo sapiens.

ADRB2 interacts with TUBA1A (physical association). coimmunoprecipitation, epithelial cell, embryonic kidney cell line, PMID 23798571
Cleavage reaction involving GZMB and TUBA1A (protein cleavage; GZMB as enzyme, TUBA1A as enzyme target). protease assay, epithelial cell, cervical cancer cell line, PMID 16495481
Complex of 16 interactors (physical association). pull down, epithelial cell, embryonic kidney cell line, PMID 21827211
EGFR interacts with TUBA1A (physical association). pull down, epithelial cell, carcinoma cell line, PMID 16799092; ubiquitin reconstruction, PMID 24658140; affinity chromatography technology, PMID 16799092
IL7R interacts with TUBA1A (physical association). anti bait coimmunoprecipitation, CD4-positive helper T cell, PMID 20167604
Ubiquitination reaction involving TUBA1A and UBB (ubiquitination reaction). ubiquitinase assay, T cell, T-lymphocyte cell line, PMID 24816145